MNXR184859: reaction in the MetaNetX namespace

Reaction: 4alpha-carboxy-4beta,14alpha-dimethyl-9beta,19-cyclo-5alpha-cholest-24-en-3beta-ol + 2 FERRICYTOCHROME-B5 + H2O = 4alpha-formyl,4beta,14alpha-dimethyl-9beta,19-cyclo-5alpha-cholest-24-en-3beta-ol + 2 FERROCYTOCHROME-B5 + O2
Not balanced or not checked.

The same reaction in each source database:
- ModelSEED rxn42911: O2 + H+ + 4alpha-formyl,4beta,14alpha-dimethyl-9beta,19-cyclo-5alpha-cholest-24-en-3beta-ol + 2 FERROCYTOCHROME-B5 = H2O + 4alpha-carboxy,4beta,14alpha-dimethyl-9beta,19-cyclo-5alpha-cholest-24-en-3beta-ol + 2 FERRICYTOCHROME-B5
